Reaction: diphosphate (MNXM11) + (E)-4-coumaroyl-CoA (MNXM1363816) + AMP (MNXM728294) = (E)-4-coumarate (MNXM1370019) + ATP (MNXM3) + CoA (MNXM727276)
Mass and charge balanced.
Compounds:
- diphosphate (MNXM11; chebi:33019), HO7P2, charge -3, SMILES [H]OP(=O)([O-])OP(=O)([O-])[O-]
- (E)-4-coumaroyl-CoA (MNXM1363816; chebi:85008), C30H38N7O18P3S, charge -4, SMILES CC(C)(COP(=O)([O-])OP(=O)([O-])OC[C@H]1O[C@@H](N2C=NC3=C2N=CN=C3N)[C@H](O)[C@@H]1OP(=O)([O-])[O-])[C@@H](O)C(=O)NCCC(=O)NCCSC(=O)/C=C/C1=CC=C(O)C=C1
- AMP (MNXM728294; chebi:456215), C10H12N5O7P, charge -2, SMILES NC1=NC=NC2=C1N=CN2[C@@H]1O[C@H](COP(=O)([O-])[O-])[C@@H](O)[C@H]1O
- (E)-4-coumarate (MNXM1370019; chebi:12876), C9H7O3, charge -1, SMILES O=C([O-])/C=C/C1=CC=C(O)C=C1
- ATP (MNXM3; chebi:30616), C10H12N5O13P3, charge -4, SMILES NC1=NC=NC2=C1N=CN2[C@@H]1O[C@H](COP(=O)([O-])OP(=O)([O-])OP(=O)([O-])[O-])[C@@H](O)[C@H]1O
- CoA (MNXM727276; chebi:57287), C21H32N7O16P3S, charge -4, SMILES CC(C)(COP(=O)([O-])OP(=O)([O-])OC[C@H]1O[C@@H](N2C=NC3=C2N=CN=C3N)[C@H](O)[C@@H]1OP(=O)([O-])[O-])[C@@H](O)C(=O)NCCC(=O)NCCS

The same reaction in each source database:
- BiGG: AMP C10H12N5O7P + Diphosphate + P coumaroyl CoA C30H38N7O18P3S1 = ATP C10H12N5O13P3 + Coenzyme A + Trans 4 Hydroxycinnamate C9H7O3
- BiGG: AMP C10H12N5O7P + P coumaroyl CoA C30H38N7O18P3S1 + Diphosphate = Trans 4 Hydroxycinnamate C9H7O3 + ATP C10H12N5O13P3 + Coenzyme A
- KEGG: ATP + 4-Coumarate + CoA <=> AMP + Diphosphate + p-Coumaroyl-CoA
- MetaCyc: 4-coumarate + coenzyme A + ATP => (E)-4-coumaroyl-CoA + AMP + diphosphate
- Rhea: (E)-4-coumarate + ATP + CoA = (E)-4-coumaroyl-CoA + AMP + diphosphate
- ModelSEED: ATP + CoA + 4-Coumarate = PPi + AMP + H+ + 4-Coumaroyl-CoA

Names: 4-Coumarate:Coa Ligase (AMP-Forming); P coumaroyl CoA formation; 4-coumarate:CoA ligase (AMP-forming); 4-Coumarate:CoA ligase (AMP-forming); 4-coumarate--CoA ligase; 4-coumarate--coa ligase; 4-coumarate-CoA ligase; 4-coumarate:coenzyme A ligase; 4-coumaroyl-CoA synthetase; 4-coumaryl-CoA synthetase; 4CL; R01616; caffeolyl coenzyme A synthetase; feruloyl CoA ligase; feruloyl coenzyme A synthetase; feruloyl coenzyme A synthetase (AMP-forming); hydroxycinnamate:CoA ligase; hydroxycinnamoyl CoA synthetase; p-coumaroyl CoA ligase; p-coumaroyl-CoA formation; p-coumaryl coenzyme A synthetase; p-coumaryl-CoA ligase; p-coumaryl-CoA synthetase; p-hydroxycinnamic acid:CoA ligase; p-hydroxycinnamoyl coenzyme A synthetase; sinapoyl coenzyme A synthetase; COUCOAFm; rxn109_x
EC numbers: 6.2.1.12 (4-coumarate--CoA ligase)
Source identifiers: BiGG 4CMCOAS, BiGG COUCOAFm, KEGG R01616, MetaCyc 4-COUMARATE--COA-LIGASE-RXN, Rhea 19641, ModelSEED rxn01182, ModelSEED rxn30362, ModelSEED rxn33539
MetaNetX MNXR198591
